# Targets of RFX1 (part 2 of 2)

Organism: Saccharomyces cerevisiae S288C
Source: Saccharomyces Genome Database

- POL31 (YJR006W), DNA-directed DNA polymerase delta subunit POL31: chromatin immunoprecipitation-chip, cellular response to heat
- RAV1 (YJR033C), Rav1p: chromatin immunoprecipitation-chip, cellular response to heat
- MNN14 (YJR061W), Mnn14p: chromatin immunoprecipitation-chip, cellular response to heat
- NPA3 (YJR072C), GTPase NPA3: chromatin immunoprecipitation-chip, cellular response to heat
- HOC1 (YJR075W), alpha-1,6-mannosyltransferase: chromatin immunoprecipitation-chip, cellular response to heat
- MIR1 (YJR077C), Mir1p: chromatin immunoprecipitation-chip, cellular response to heat
- EAF6 (YJR082C), Eaf6p: chromatin immunoprecipitation-chip, cellular response to heat
- JSN1 (YJR091C), Jsn1p: chromatin immunoprecipitation-chip, cellular response to heat
- SFC1 (YJR095W), Sfc1p: chromatin immunoprecipitation-chip, cellular response to heat
- DAN4 (YJR151C), Dan4p: chromatin immunoprecipitation-chip, cellular response to heat
- UFD4 (YKL010C), putative ubiquitin-protein ligase UFD4: chromatin immunoprecipitation-chip, cellular response to heat
- HCS1 (YKL017C), ATP-dependent 5'-3' DNA helicase HCS1: chromatin immunoprecipitation-chip, cellular response to heat
- SPT23 (YKL020C), Spt23p: chromatin immunoprecipitation-chip, cellular response to heat
- MAE1 (YKL029C), malate dehydrogenase (oxaloacetate-decarboxylating): chromatin immunoprecipitation-chip, cellular response to heat
- UGP1 (YKL035W), UTP glucose-1-phosphate uridylyltransferase: chromatin immunoprecipitation-chip, cellular response to heat
- HAP4 (YKL109W), transcription factor HAP4: chromatin immunoprecipitation-chip, cellular response to heat
- PGM1 (YKL127W), phosphoglucomutase PGM1: chromatin immunoprecipitation-chip, cellular response to heat
- AVT3 (YKL146W), Avt3p: chromatin immunoprecipitation-chip, cellular response to heat
- NNK1 (YKL171W), protein kinase NNK1: chromatin immunoprecipitation-chip, cellular response to heat
- YKL183C-A, uncharacterized protein: chromatin immunoprecipitation-chip, cellular response to heat
- SAC1 (YKL212W), phosphatidylinositol-3-phosphatase SAC1: chromatin immunoprecipitation-chip, cellular response to heat
- MRPL13 (YKR006C), mitochondrial 54S ribosomal protein mL50 MRPL13: chromatin immunoprecipitation-chip, cellular response to heat
- MEH1 (YKR007W), Meh1p: chromatin immunoprecipitation-chip, cellular response to heat
- FOX2 (YKR009C), bifunctional hydroxyacyl-CoA dehydrogenase/enoyl-CoA hydratase FOX2: chromatin immunoprecipitation-chip, cellular response to heat
- ALY1 (YKR021W), Aly1p: chromatin immunoprecipitation-chip, cellular response to heat
- NTR2 (YKR022C), Ntr2p: chromatin immunoprecipitation-chip, cellular response to heat
- RQT4 (YKR023W), Rqt4p: chromatin immunoprecipitation-chip, cellular response to heat
- DBP7 (YKR024C), putative ATP-dependent RNA helicase: chromatin immunoprecipitation-chip, cellular response to heat
- SPO14 (YKR031C), phospholipase D: chromatin immunoprecipitation-chip, cellular response to heat
- DAL80 (YKR034W), Dal80p: chromatin immunoprecipitation-chip, cellular response to heat
- NAP1 (YKR048C), histone chaperone NAP1: chromatin immunoprecipitation-chip, cellular response to heat
- GLG1 (YKR058W), glycogenin glucosyltransferase GLG1: chromatin immunoprecipitation-chip, cellular response to heat
- KTR2 (YKR061W), mannosyltransferase KTR2: chromatin immunoprecipitation-chip, cellular response to heat
- BET3 (YKR068C), TRAPP complex core subunit BET3: chromatin immunoprecipitation-chip, cellular response to heat
- MET1 (YKR069W), uroporphyrinogen-III C-methyltransferase: chromatin immunoprecipitation-chip, cellular response to heat
- YKR075C, uncharacterized protein: chromatin immunoprecipitation-chip, cellular response to heat
- ECM4 (YKR076W), S-glutathionyl-(chloro)hydroquinone reductase: chromatin immunoprecipitation-chip, cellular response to heat
- MLP1 (YKR095W), Mlp1p: chromatin immunoprecipitation-chip, cellular response to heat
- NFT1 (YKR103W), putative multidrug transporter NFT1: chromatin immunoprecipitation-chip, cellular response to heat
- RTT109 (YLL002W), H3 histone acetyltransferase RTT109: chromatin immunoprecipitation-chip, cellular response to heat
- COX17 (YLL009C), copper metallochaperone COX17: chromatin immunoprecipitation-chip, cellular response to heat
- PSR1 (YLL010C), phosphatase: chromatin immunoprecipitation-chip, cellular response to heat
- DPS1 (YLL018C), aspartate--tRNA ligase DPS1: chromatin immunoprecipitation-chip, cellular response to heat
- SSA2 (YLL024C), Hsp70 family chaperone SSA2: chromatin immunoprecipitation-chip, cellular response to heat
- HSP104 (YLL026W), chaperone ATPase HSP104: chromatin immunoprecipitation-chip, cellular response to heat
- GRC3 (YLL035W), polynucleotide 5'-hydroxyl-kinase: chromatin immunoprecipitation-chip, cellular response to heat
- PRP19 (YLL036C), E3 ubiquitin-protein ligase PRP19: chromatin immunoprecipitation-chip, cellular response to heat
- RPL8B (YLL045C), 60S ribosomal protein eL8 RPL8B: chromatin immunoprecipitation-chip, cellular response to heat
- AQY2 (YLL052C), Aqy2p: chromatin immunoprecipitation-chip, cellular response to heat
- YLL054C, uncharacterized protein: chromatin immunoprecipitation-chip, cellular response to heat
- YLR001C, uncharacterized protein: chromatin immunoprecipitation-chip, cellular response to heat
- NOC3 (YLR002C), Noc3p: chromatin immunoprecipitation-chip, cellular response to heat
- PSR2 (YLR019W), putative phosphatase: chromatin immunoprecipitation-chip, cellular response to heat
- MLO50 (YLR049C), Mlo50p: chromatin immunoprecipitation-chip, cellular response to heat
- SPT8 (YLR055C), SAGA complex subunit SPT8: chromatin immunoprecipitation-chip, cellular response to heat
- SHM2 (YLR058C), glycine hydroxymethyltransferase SHM2: chromatin immunoprecipitation-chip, cellular response to heat
- PER33 (YLR064W), Per33p: chromatin immunoprecipitation-chip, cellular response to heat
- PET309 (YLR067C), Pet309p: chromatin immunoprecipitation-chip, cellular response to heat
- BOS1 (YLR078C), Bos1p: chromatin immunoprecipitation-chip, cellular response to heat
- SIC1 (YLR079W), cyclin-dependent protein serine/threonine kinase inhibiting protein SIC1: chromatin immunoprecipitation-chip, cellular response to heat
- ALT1 (YLR089C), alanine transaminase ALT1: chromatin immunoprecipitation-chip, cellular response to heat
- GIS3 (YLR094C), Gis3p: chromatin immunoprecipitation-chip, cellular response to heat
- YLR125W, uncharacterized protein: chromatin immunoprecipitation-chip, cellular response to heat
- YLR162W, uncharacterized protein: microarray RNA expression level
- RPL37A (YLR185W), 60S ribosomal protein eL37 RPL37A: chromatin immunoprecipitation-chip, cellular response to heat
- PWP1 (YLR196W), rRNA-processing protein PWP1: chromatin immunoprecipitation-chip, cellular response to heat
- PBA1 (YLR199C), Pba1p: chromatin immunoprecipitation-chip, cellular response to heat
- ATG38 (YLR211C), Atg38p: chromatin immunoprecipitation-chip, cellular response to heat
- RSA3 (YLR221C), Rsa3p: chromatin immunoprecipitation-chip, cellular response to heat
- BUR2 (YLR226W), Bur2p: chromatin immunoprecipitation-chip, cellular response to heat
- THI7 (YLR237W), thiamine transporter THI7: chromatin immunoprecipitation-chip, cellular response to heat
- RCK2 (YLR248W), serine/threonine protein kinase RCK2: chromatin immunoprecipitation-chip, cellular response to heat
- YPT6 (YLR262C), Rab family GTPase YPT6: chromatin immunoprecipitation-chip, cellular response to heat
- RPS28B (YLR264W), 40S ribosomal protein eS28 RPS28B: chromatin immunoprecipitation-chip, cellular response to heat
- SEC22 (YLR268W), SNAP receptor SEC22: chromatin immunoprecipitation-chip, cellular response to heat
- CTS1 (YLR286C), chitinase: chromatin immunoprecipitation-chip
- MRPL15 (YLR312W-A), mitochondrial 54S ribosomal protein mL57 MRPL15: chromatin immunoprecipitation-chip, cellular response to heat
- TAD3 (YLR316C), Tad3p: chromatin immunoprecipitation-chip, cellular response to heat
- RPP0 (YLR340W), 60S ribosomal protein uL10 RPP0: chromatin immunoprecipitation-chip, cellular response to heat
- GAS2 (YLR343W), 1,3-beta-glucanosyltransferase: chromatin immunoprecipitation-chip, cellular response to heat
- KAP95 (YLR347C), karyopherin beta: chromatin immunoprecipitation-chip, cellular response to heat
- ARC18 (YLR370C), Arc18p: chromatin immunoprecipitation-chip, cellular response to heat
- FBP1 (YLR377C), fructose 1,6-bisphosphate 1-phosphatase: chromatin immunoprecipitation-chip, cellular response to heat
- IKI3 (YLR384C), Elongator subunit IKI3: chromatin immunoprecipitation-chip, cellular response to heat
- STE23 (YLR389C), metalloendopeptidase: chromatin immunoprecipitation-chip, cellular response to heat
- AFG2 (YLR397C), AAA family ATPase AFG2: chromatin immunoprecipitation-chip, cellular response to heat
- RPL31B (YLR406C), 60S ribosomal protein eL31 RPL31B: chromatin immunoprecipitation-chip, cellular response to heat
- BLS1 (YLR408C), Bls1p: chromatin immunoprecipitation-chip, cellular response to heat
- YLR415C, uncharacterized protein: chromatin immunoprecipitation-chip, cellular response to heat
- ATG17 (YLR423C), protein kinase regulatory subunit ATG17: chromatin immunoprecipitation-chip, cellular response to heat
- YLR456W, pyridoxal 5'-phosphate synthase: chromatin immunoprecipitation-chip, cellular response to heat
- GAB1 (YLR459W), GPI-anchor transamidase subunit GAB1: chromatin immunoprecipitation-chip, cellular response to heat
- TRM12 (YML005W), tRNA(Phe) (4-demethylwyosine(37)-C(7)) aminocarboxypropyltransferase: chromatin immunoprecipitation-chip, cellular response to heat
- MIN4 (YML007C-A), Min4p: chromatin immunoprecipitation-chip, cellular response to heat
- YAP1 (YML007W), DNA-binding transcription factor YAP1: chromatin immunoprecipitation-chip, cellular response to heat
- ERG6 (YML008C), sterol 24-C-methyltransferase: chromatin immunoprecipitation-chip, cellular response to heat
- RPS18B (YML026C), 40S ribosomal protein uS13 RPS18B: chromatin immunoprecipitation-chip, cellular response to heat
- YOX1 (YML027W), Yox1p: chromatin immunoprecipitation-chip, cellular response to heat
- TSA1 (YML028W), thioredoxin peroxidase TSA1: chromatin immunoprecipitation-chip, cellular response to heat
- SML1 (YML058W), ribonucleotide reductase inhibiting protein SML1: chromatin immunoprecipitation-chip, cellular response to heat
- HUG1 (YML058W-A), Hug1p: microarray RNA expression level
- FPR3 (YML074C), peptidylprolyl isomerase FPR3: chromatin immunoprecipitation-chip, cellular response to heat
- ATP18 (YML081C-A), F1F0 ATP synthase subunit i: chromatin immunoprecipitation-chip, cellular response to heat
- TDA9 (YML081W), Tda9p: chromatin immunoprecipitation-chip, cellular response to heat
- YML100W-A, uncharacterized protein: chromatin immunoprecipitation-chip, cellular response to heat
- ATR1 (YML116W), borate transporter: chromatin immunoprecipitation-chip, cellular response to heat
- NDI1 (YML120C), NADH-ubiquinone reductase (H(+)-translocating) NDI1: chromatin immunoprecipitation-chip, cellular response to heat
- CDC5 (YMR001C), polo kinase CDC5: chromatin immunoprecipitation-chip, cellular response to heat
- AIM34 (YMR003W), Aim34p: chromatin immunoprecipitation-chip, cellular response to heat
- MVP1 (YMR004W), Mvp1p: chromatin immunoprecipitation-chip, cellular response to heat
- PLB1 (YMR008C), lysophospholipase: chromatin immunoprecipitation-chip, cellular response to heat
- ERG5 (YMR015C), C-22 sterol desaturase: chromatin immunoprecipitation-chip, cellular response to heat
- STB4 (YMR019W), Stb4p: chromatin immunoprecipitation-chip, cellular response to heat
- MAC1 (YMR021C), Mac1p: chromatin immunoprecipitation-chip, cellular response to heat
- UBC7 (YMR022W), E2 ubiquitin-conjugating protein UBC7: chromatin immunoprecipitation-chip, cellular response to heat
- EIS1 (YMR031C), Eis1p: chromatin immunoprecipitation-chip, cellular response to heat
- RCH1 (YMR034C), Rch1p: chromatin immunoprecipitation-chip, cellular response to heat
- ERB1 (YMR049C), ribosome biogenesis protein ERB1: chromatin immunoprecipitation-chip, cellular response to heat
- FET3 (YMR058W), ferroxidase FET3: chromatin immunoprecipitation-chip, cellular response to heat
- RCO1 (YMR075W), Rco1p: chromatin immunoprecipitation-chip, cellular response to heat
- SEG1 (YMR086W), Seg1p: chromatin immunoprecipitation-chip, cellular response to heat
- CTF13 (YMR094W), Ctf13p: chromatin immunoprecipitation-chip, cellular response to heat
- ATP25 (YMR098C), Atp25p: chromatin immunoprecipitation-chip, cellular response to heat
- MUB1 (YMR100W), MYND-type zinc finger protein MUB1: chromatin immunoprecipitation-chip, cellular response to heat
- LAF1 (YMR102C), Laf1p: microarray RNA expression level
- EUC1 (YMR111C), Euc1p: chromatin immunoprecipitation-chip, cellular response to heat
- ASC1 (YMR116C), 40S ribosomal protein RACK1 ASC1: chromatin immunoprecipitation-chip, cellular response to heat
- RIM11 (YMR139W), serine/threonine protein kinase RIM11: chromatin immunoprecipitation-chip, cellular response to heat
- SIP5 (YMR140W), Sip5p: chromatin immunoprecipitation-chip, cellular response to heat
- RIM13 (YMR154C), Rim13p: chromatin immunoprecipitation-chip, cellular response to heat
- YMR155W, uncharacterized protein: chromatin immunoprecipitation-chip, cellular response to heat
- YMR158C-A, uncharacterized protein: chromatin immunoprecipitation-chip, cellular response to heat
- MRPS8 (YMR158W), mitochondrial 37S ribosomal protein uS8m MRPS8: chromatin immunoprecipitation-chip, cellular response to heat
- PAH1 (YMR165C), phosphatidate phosphatase PAH1: chromatin immunoprecipitation-chip, cellular response to heat
- ALD2 (YMR170C), aldehyde dehydrogenase (NAD(+)) ALD2: chromatin immunoprecipitation-chip, cellular response to heat
- DDR48 (YMR173W), DNA damage-responsive protein 48: chromatin immunoprecipitation-chip, cellular response to heat
- MMT1 (YMR177W), Mmt1p: chromatin immunoprecipitation-chip
- GCV2 (YMR189W), glycine decarboxylase subunit P: chromatin immunoprecipitation-chip, cellular response to heat
- MRPL24 (YMR193W), mitochondrial 54S ribosomal protein bL28m MRPL24: chromatin immunoprecipitation-chip, cellular response to heat
- RPL36A (YMR194W), 60S ribosomal protein eL36 RPL36A: chromatin immunoprecipitation-chip, cellular response to heat
- ICY1 (YMR195W), Icy1p: chromatin immunoprecipitation-chip, cellular response to heat
- VTI1 (YMR197C), v-SNARE protein VTI1: chromatin immunoprecipitation-chip, cellular response to heat
- DML1 (YMR211W), Dml1p: chromatin immunoprecipitation-chip, cellular response to heat
- GAS3 (YMR215W), putative 1,3-beta-glucanosyltransferase: chromatin immunoprecipitation-chip, cellular response to heat
- YMR247W-A, uncharacterized protein: chromatin immunoprecipitation-chip, cellular response to heat
- TMA23 (YMR269W), Tma23p: chromatin immunoprecipitation-chip, cellular response to heat
- DSK2 (YMR276W), ubiquitin domain-containing protein DSK2: chromatin immunoprecipitation-chip, cellular response to heat
- ATR2 (YMR279C), Atr2p: microarray RNA expression level
- YKU70 (YMR284W), ATP-dependent DNA helicase YKU70: chromatin immunoprecipitation-chip, cellular response to heat
- GOT1 (YMR292W), Got1p: chromatin immunoprecipitation-chip, cellular response to heat
- HER2 (YMR293C), glutamyl-tRNA(Gln) amidotransferase subunit HER2: chromatin immunoprecipitation-chip, cellular response to heat
- LIP1 (YMR298W), sphingosine N-acyltransferase subunit LIP1: chromatin immunoprecipitation-chip, cellular response to heat
- DYN3 (YMR299C), dynein light intermediate chain: chromatin immunoprecipitation-chip, cellular response to heat
- GAS1 (YMR307W), 1,3-beta-glucanosyltransferase GAS1: chromatin immunoprecipitation-chip, cellular response to heat
- NIP1 (YMR309C), translation initiation factor eIF3 core subunit c: chromatin immunoprecipitation-chip, cellular response to heat
- PRE5 (YMR314W), proteasome core particle subunit alpha 6: chromatin immunoprecipitation-chip, cellular response to heat
- DIA1 (YMR316W), Dia1p: microarray RNA expression level
- YMR317W, uncharacterized protein: chromatin immunoprecipitation-chip, cellular response to heat
- DOM34 (YNL001W), ribosome dissociation factor DOM34: chromatin immunoprecipitation-chip, cellular response to heat
- ALG11 (YNL048W), alpha-1,2-mannosyltransferase ALG11: chromatin immunoprecipitation-chip, cellular response to heat
- APP1 (YNL094W), phosphatidate phosphatase APP1: chromatin immunoprecipitation-chip, cellular response to heat
- YNL095C, uncharacterized protein: chromatin immunoprecipitation-chip, cellular response to heat
- YAF9 (YNL107W), YEATS domain-containing protein YAF9: chromatin immunoprecipitation-chip, cellular response to heat
- DBP2 (YNL112W), DEAD-box ATP-dependent RNA helicase DBP2: chromatin immunoprecipitation-chip, cellular response to heat
- DCP2 (YNL118C), decapping enzyme complex catalytic subunit: chromatin immunoprecipitation-chip, cellular response to heat
- CPT1 (YNL130C), diacylglycerol cholinephosphotransferase: chromatin immunoprecipitation-chip, cellular response to heat
- YSF3 (YNL138W-A), U2 snRNP complex subunit YSF3: chromatin immunoprecipitation-chip, cellular response to heat
- NSG2 (YNL156C), Nsg2p: chromatin immunoprecipitation-chip, cellular response to heat
- PSD1 (YNL169C), phosphatidylserine decarboxylase 1: chromatin immunoprecipitation-chip, cellular response to heat
- WHI3 (YNL197C), mRNA-binding protein WHI3: chromatin immunoprecipitation-chip, cellular response to heat
- GCR2 (YNL199C), Gcr2p: chromatin immunoprecipitation-chip, cellular response to heat
- RTT106 (YNL206C), Rtt106p: chromatin immunoprecipitation-chip, cellular response to heat
- RIO2 (YNL207W), protein kinase RIO2: chromatin immunoprecipitation-chip, cellular response to heat
- SSB2 (YNL209W), Hsp70 family ATPase SSB2: chromatin immunoprecipitation-chip, cellular response to heat
- PEX17 (YNL214W), Pex17p: chromatin immunoprecipitation-chip, cellular response to heat
- PPN2 (YNL217W), putative serine/threonine-protein phosphatase: chromatin immunoprecipitation-chip, cellular response to heat
- URE2 (YNL229C), glutathione peroxidase: chromatin immunoprecipitation-chip, cellular response to heat
- BNI4 (YNL233W), Bni4p: chromatin immunoprecipitation-chip, cellular response to heat
- NAR1 (YNL240C), iron-sulfur cluster assembly protein NAR1: chromatin immunoprecipitation-chip, cellular response to heat
- VPS75 (YNL246W), Vps75p: chromatin immunoprecipitation-chip, cellular response to heat
- NRD1 (YNL251C), Nrd1 complex RNA-binding subunit: chromatin immunoprecipitation-chip, cellular response to heat
- LYP1 (YNL268W), lysine permease: chromatin immunoprecipitation-chip, cellular response to heat
- SEC2 (YNL272C), guanine nucleotide exchange factor SEC2: chromatin immunoprecipitation-chip, cellular response to heat
- GOR1 (YNL274C), glyoxylate reductase: chromatin immunoprecipitation-chip, cellular response to heat
- MRPL10 (YNL284C), mitochondrial 54S ribosomal protein uL15m MRPL10: chromatin immunoprecipitation-chip, cellular response to heat
- CUS2 (YNL286W), U2 snRNP complex subunit CUS2: chromatin immunoprecipitation-chip, cellular response to heat
- MID1 (YNL291C), Mid1p: chromatin immunoprecipitation-chip, cellular response to heat
- MSB3 (YNL293W), Rab GTPase-activating protein MSB3: chromatin immunoprecipitation-chip, cellular response to heat
- HXT14 (YNL318C), Hxt14p: chromatin immunoprecipitation-chip, cellular response to heat
- LEM3 (YNL323W), Lem3p: chromatin immunoprecipitation-chip, cellular response to heat
- THI12 (YNL332W), 4-amino-5-hydroxymethyl-2-methylpyrimidine phosphate synthase: chromatin immunoprecipitation-chip, cellular response to heat
- RCF2 (YNR018W), Rcf2p: chromatin immunoprecipitation-chip, cellular response to heat
- ARE2 (YNR019W), sterol acyltransferase: chromatin immunoprecipitation-chip, cellular response to heat
- ARC35 (YNR035C), Arc35p: chromatin immunoprecipitation-chip, cellular response to heat
- COQ2 (YNR041C), 4-hydroxybenzoate octaprenyltransferase: chromatin immunoprecipitation-chip, cellular response to heat
- MVD1 (YNR043W), diphosphomevalonate decarboxylase MVD1: chromatin immunoprecipitation-chip, cellular response to heat
- NOG2 (YNR053C), putative GTPase NOG2: microarray RNA expression level
- FRE4 (YNR060W), ferric-chelate reductase: chromatin immunoprecipitation-chip, cellular response to heat
- IZH2 (YOL002C), PAQR-type receptor: chromatin immunoprecipitation-chip, cellular response to heat
- PFA4 (YOL003C), palmitoyltransferase PFA4: chromatin immunoprecipitation-chip, cellular response to heat
- HTZ1 (YOL012C), histone H2AZ: chromatin immunoprecipitation-chip, cellular response to heat
- YOL014W, uncharacterized protein: microarray RNA expression level
- IRC10 (YOL015W), Irc10p: chromatin immunoprecipitation-chip, cellular response to heat
- CMK2 (YOL016C), calmodulin-dependent protein kinase CMK2: microarray RNA expression level
- TAT2 (YOL020W), aromatic amino acid transmembrane transporter TAT2: chromatin immunoprecipitation-chip, cellular response to heat
- DIS3 (YOL021C), exosome catalytic subunit DIS3: chromatin immunoprecipitation-chip, cellular response to heat
- APM4 (YOL062C), Apm4p: chromatin immunoprecipitation-chip, cellular response to heat
- CRT10 (YOL063C), Crt10p: chromatin immunoprecipitation-chip, cellular response to heat
- DSC2 (YOL073C), Dsc2p: chromatin immunoprecipitation-chip, cellular response to heat
- IRA2 (YOL081W), Ras GTPase activating protein IRA2: chromatin immunoprecipitation-chip, cellular response to heat
- ATG34 (YOL083W), Atg34p: chromatin immunoprecipitation-chip, cellular response to heat
- TRM10 (YOL093W), tRNA (guanine(9)-N(1))-methyltransferase: chromatin immunoprecipitation-chip, cellular response to heat
- WSC3 (YOL105C), Wsc3p: chromatin immunoprecipitation-chip, cellular response to heat
- MSB4 (YOL112W), Rab GTPase-activating protein MSB4: chromatin immunoprecipitation-chip, cellular response to heat
- SKM1 (YOL113W), putative serine/threonine protein kinase SKM1: chromatin immunoprecipitation-chip, cellular response to heat
- RRI2 (YOL117W), Rri2p: chromatin immunoprecipitation-chip, cellular response to heat
- SMF1 (YOL122C), divalent metal ion transporter SMF1: chromatin immunoprecipitation-chip, cellular response to heat
- ARG8 (YOL140W), acetylornithine transaminase: chromatin immunoprecipitation-chip, cellular response to heat
- RRP40 (YOL142W), exosome non-catalytic core subunit RRP40: chromatin immunoprecipitation-chip, cellular response to heat
- PEX11 (YOL147C), Pex11p: chromatin immunoprecipitation-chip, cellular response to heat
- HPF1 (YOL155C), mannoprotein: microarray RNA expression level
- YOL163W, uncharacterized protein: chromatin immunoprecipitation-chip, cellular response to heat
- YOR034C-A, uncharacterized protein: chromatin immunoprecipitation-chip, cellular response to heat
- RSB1 (YOR049C), phospholipid-translocating ATPase RSB1: chromatin immunoprecipitation-chip, cellular response to heat
- YNG1 (YOR064C), Yng1p: chromatin immunoprecipitation-chip, cellular response to heat
- BUD21 (YOR078W), Bud21p: chromatin immunoprecipitation-chip, cellular response to heat
- ATX2 (YOR079C), Mn(2+) transporter ATX2: chromatin immunoprecipitation-chip, cellular response to heat
- OST3 (YOR085W), dolichyl-diphosphooligosaccharide--protein glycotransferase OST3: chromatin immunoprecipitation-chip, cellular response to heat
- TMA46 (YOR091W), translation machinery-associated protein TMA46: chromatin immunoprecipitation-chip, cellular response to heat
- KTR1 (YOR099W), alpha-1,2-mannosyltransferase KTR1: chromatin immunoprecipitation-chip, cellular response to heat
- ADE2 (YOR128C), phosphoribosylaminoimidazole carboxylase ADE2: chromatin immunoprecipitation-chip, cellular response to heat
- SMP3 (YOR149C), glycosylphosphatidylinositol-alpha 1,2 mannosyltransferase: chromatin immunoprecipitation-chip, cellular response to heat
- PUP1 (YOR157C), proteasome core particle subunit beta 2: chromatin immunoprecipitation-chip, cellular response to heat
- PNS1 (YOR161C), Pns1p: chromatin immunoprecipitation-chip, cellular response to heat
- RPS30B (YOR182C), 40S ribosomal protein eS30 RPS30B: chromatin immunoprecipitation-chip, cellular response to heat
- SER1 (YOR184W), O-phospho-L-serine:2-oxoglutarate transaminase: chromatin immunoprecipitation-chip, cellular response to heat
- THI72 (YOR192C), thiamine transporter: chromatin immunoprecipitation-chip, cellular response to heat
- DED1 (YOR204W), DEAD-box ATP-dependent RNA helicase DED1: chromatin immunoprecipitation-chip, cellular response to heat
- AIM41 (YOR215C), Aim41p: chromatin immunoprecipitation-chip, cellular response to heat
- RPN8 (YOR261C), proteasome regulatory particle lid subunit RPN8: chromatin immunoprecipitation-chip, cellular response to heat
- HRK1 (YOR267C), putative serine/threonine protein kinase HRK1: chromatin immunoprecipitation-chip
- PAC1 (YOR269W), Pac1p: chromatin immunoprecipitation-chip
- RIM20 (YOR275C), Rim20p: chromatin immunoprecipitation-chip, cellular response to heat
- SNF2 (YOR290C), SWI/SNF catalytic subunit SNF2: chromatin immunoprecipitation-chip, cellular response to heat
- MBF1 (YOR298C-A), multiprotein-bridging factor 1: chromatin immunoprecipitation-chip, cellular response to heat
- YOR302W, uncharacterized protein: chromatin immunoprecipitation-chip, cellular response to heat
- ISW2 (YOR304W), DNA translocase: chromatin immunoprecipitation-chip, cellular response to heat
- MCH5 (YOR306C), riboflavin transporter: chromatin immunoprecipitation-chip, cellular response to heat
- LDB19 (YOR322C), Ldb19p: chromatin immunoprecipitation-chip, cellular response to heat
- SOG2 (YOR353C), Sog2p: chromatin immunoprecipitation-chip, cellular response to heat
- HAP5 (YOR358W), Hap5p: chromatin immunoprecipitation-chip, cellular response to heat
- PRT1 (YOR361C), translation initiation factor eIF3 core subunit b: chromatin immunoprecipitation-chip, cellular response to heat
- RAD17 (YOR368W), Rad17p: chromatin immunoprecipitation-chip, cellular response to heat
- AMF1 (YOR378W), Amf1p: microarray RNA expression level
- YOR379C: microarray RNA expression level
- FIT2 (YOR382W), Fit2p: microarray RNA expression level
- FIT3 (YOR383C), Fit3p: microarray RNA expression level
- YOR385W, uncharacterized protein: microarray RNA expression level
- FDH1 (YOR388C), formate dehydrogenase (NAD+): chromatin immunoprecipitation-chip, cellular response to heat
- IRC15 (YPL017C), Irc15p: chromatin immunoprecipitation-chip, cellular response to heat
- ECM23 (YPL021W), Ecm23p: chromatin immunoprecipitation-chip, cellular response to heat
- SKS1 (YPL026C), putative serine/threonine protein kinase SKS1: chromatin immunoprecipitation-chip, cellular response to heat
- SRL4 (YPL033C), Srl4p: chromatin immunoprecipitation-chip, cellular response to heat
- EGD1 (YPL037C), Egd1p: chromatin immunoprecipitation-chip, cellular response to heat
- ARL3 (YPL051W), Arf family GTPase ARL3: chromatin immunoprecipitation-chip, cellular response to heat
- LCL1 (YPL056C), Lcl1p: chromatin immunoprecipitation-chip, cellular response to heat
- GRX5 (YPL059W), monothiol glutaredoxin GRX5: chromatin immunoprecipitation-chip, cellular response to heat
- ALD6 (YPL061W), aldehyde dehydrogenase (NADP(+)) ALD6: chromatin immunoprecipitation-chip, cellular response to heat
- YPL071C, uncharacterized protein: chromatin immunoprecipitation-chip, cellular response to heat
- RPL21B (YPL079W), 60S ribosomal protein eL21 RPL21B: chromatin immunoprecipitation-chip, cellular response to heat
- YDC1 (YPL087W), alkaline dihydroceramidase: chromatin immunoprecipitation-chip, cellular response to heat
- GLR1 (YPL091W), glutathione-disulfide reductase GLR1: chromatin immunoprecipitation-chip, cellular response to heat
- ELP4 (YPL101W), Elongator subunit ELP4: chromatin immunoprecipitation-chip, cellular response to heat
- ODC1 (YPL134C), mitochondrial 2-oxodicarboxylate carrier: chromatin immunoprecipitation-chip, cellular response to heat
- POC4 (YPL144W), Poc4p: chromatin immunoprecipitation-chip, cellular response to heat
- PRP46 (YPL151C), mRNA splicing protein PRP46: chromatin immunoprecipitation-chip, cellular response to heat
- RRD2 (YPL152W), peptidylprolyl isomerase RRD2: chromatin immunoprecipitation-chip, cellular response to heat
- REV3 (YPL167C), DNA-directed DNA polymerase: chromatin immunoprecipitation-chip, cellular response to heat
- PPQ1 (YPL179W), protein-serine/threonine phosphatase: chromatin immunoprecipitation-chip, cellular response to heat
- MF(ALPHA)1 (YPL187W), Mf(Alpha)1p: chromatin immunoprecipitation-chip, cellular response to heat
- GUP2 (YPL189W), putative O-acyltransferase: microarray RNA expression level
- TPK2 (YPL203W), cAMP-dependent protein kinase catalytic subunit TPK2: chromatin immunoprecipitation-chip, cellular response to heat
- HRR25 (YPL204W), serine/threonine protein kinase HRR25: chromatin immunoprecipitation-chip, cellular response to heat
- GYP5 (YPL249C), GTPase-activating protein GYP5: chromatin immunoprecipitation-chip, cellular response to heat
- ACM1 (YPL267W), Acm1p: chromatin immunoprecipitation-chip, cellular response to heat
- PBI1 (YPL272C), Pbi1p: chromatin immunoprecipitation-chip, cellular response to heat
- YPL277C, uncharacterized protein: chromatin immunoprecipitation-chip, cellular response to heat
- REC8 (YPR007C), Rec8p: chromatin immunoprecipitation-chip, cellular response to heat
- SUT2 (YPR009W), Sut2p: chromatin immunoprecipitation-chip, cellular response to heat
- YPR015C, uncharacterized protein: microarray RNA expression level
- ATP20 (YPR020W), F1F0 ATP synthase subunit g: chromatin immunoprecipitation-chip, cellular response to heat
- AGC1 (YPR021C), citrin: chromatin immunoprecipitation-chip, cellular response to heat
- NTO1 (YPR031W), Nto1p: chromatin immunoprecipitation-chip, cellular response to heat
- TAH18 (YPR048W), NAPDH-dependent diflavin reductase: chromatin immunoprecipitation-chip, cellular response to heat
- SPE3 (YPR069C), spermidine synthase: chromatin immunoprecipitation-chip, cellular response to heat
- LTP1 (YPR073C), tyrosine protein phosphatase LTP1: chromatin immunoprecipitation-chip, cellular response to heat
- GRS2 (YPR081C), putative glycine--tRNA ligase: chromatin immunoprecipitation-chip, cellular response to heat
- DIB1 (YPR082C), U4/U6-U5 snRNP complex subunit DIB1: chromatin immunoprecipitation-chip, cellular response to heat
- GLD1 (YPR109W), Gld1p: chromatin immunoprecipitation-chip, cellular response to heat
- HOB2 (YPR117W), Hob2p: chromatin immunoprecipitation-chip, cellular response to heat
- MRI1 (YPR118W), S-methyl-5-thioribose-1-phosphate isomerase MRI1: chromatin immunoprecipitation-chip, cellular response to heat

Regulator gene: YLR176C, Rfx1p
